Organism: Homo sapiens
Category: Metabolite Pathway / Drug Action

Summary
Bamipine is a first-generation piperidine H1-antihistamine. H1-antihistamines interfere with the agonist action of histamine at the H1 receptor and are administered to attenuate inflammatory process in order to treat conditions such as allergic rhinitis, allergic conjunctivitis, and urticaria. Reducing the activity of the NF-κB immune response transcription factor through the phospholipase C and the phosphatidylinositol (PIP2) signalling pathways also decreases antigen presentation and the expression of pro-inflammatory cytokines, cell adhesion molecules, and chemotactic factors. Furthermore, lowering calcium ion concentration leads to increased mast cell stability which reduces further histamine release. First-generation antihistamines readily cross the blood-brain barrier and cause sedation and other adverse central nervous system (CNS) effects (e.g. nervousness and insomnia). Second-generation antihistamines are more selective for H1-receptors of the peripheral nervous system (PNS) and do not cross the blood-brain barrier. Consequently, these newer drugs elicit fewer adverse drug reactions.

Reactions and transport
1. Transport: Calcium [Endoplasmic Reticulum] => Calcium [Cytoplasm]; transporter: Inositol 1,4,5-trisphosphate receptor type 1 (ITPR1)
2. Histamine H1 receptor (Homo sapiens)_Gαq (Homo sapiens)_Guanosine diphosphate_Gβγ (Homo sapiens) (HRH1, GNAQ, GNB1, GNG2) => Histamine_Histamine H1 receptor (Homo sapiens) (HRH1) + Guanosine triphosphate_Gαq (Homo sapiens) (GNAQ) + Gβγ (GNB1, GNG2); in Cell Membrane
3. Water + phosphatidylinositol 4,5-bisphosphate => 1,2-diacyl-sn-glycerol + Inositol 1,4,5-trisphosphate; enzyme: 1-phosphatidylinositol 4,5-bisphosphate phosphodiesterase beta-1 (PLCB1); in Cell Membrane

Regulation
[Guanosine triphosphate:Gαq] activates (+) Phospholipase C, beta 1
Histamine activates (+) [Histamine H1 receptor:Gαq:Guanosine diphosphate:Gβγ]
1,2-Diacyl-sn-glycerol activates (+) protein kinase C beta
Inositol 1,4,5-trisphosphate activates (+) Inositol 1,4,5-trisphosphate receptor type 1 (ITPR1)
protein kinase C beta activates (+) Nuclear factor NF-kappa-B p105 subunit (NFKB1)
Calcium activates (+) protein kinase C beta
Bamipine inhibits (-) [Histamine:Histamine H1 receptor]

Linked pathways
Mast Cells Release Histamine via Histamine

Proteins
Gβ (GNB1, P62873); Protein kinase C beta type (PRKCB, P05771); Inositol 1,4,5-trisphosphate receptor type 1 (ITPR1, Q14643); Guanine nucleotide-binding protein G(q) subunit alpha (GNAQ, P50148); 1-phosphatidylinositol 4,5-bisphosphate phosphodiesterase beta-1 (PLCB1, Q9NQ66); Gγ (GNG2, P59768); Nuclear factor NF-kappa-B p105 subunit (NFKB1, P19838); Histamine H1 receptor (HRH1, P35367)

Metabolites
1,2-diacyl-sn-glycerol; Bamipine; Calcium; Guanosine diphosphate; Guanosine triphosphate; Histamine; Inositol 1,4,5-trisphosphate; Water; phosphatidylinositol 4,5-bisphosphate

References
PMID 22035879, PMID 7913608, PMID 2174351, PMID 18977145, PMID 11118617, PMID 10760467, PMID 9628581, PMID 27108799, PMID 3095147, PMID 16710414, PMID 10833460, PMID 17974005

Pathway: Bamipine H1-Antihistamine Action (SMP0062882, PW063839)